EC 2.4.99.13: (Kdo)-lipid IVA 3-deoxy-D-manno-octulosonic acid transferase

Other names: 3-deoxy-D-manno-oct-2-ulosonic acid transferase; 3-deoxy-manno-octulosonic acid transferase; Kdo transferase
Class: Transferases (EC 2.-.-.-) > Glycosyltransferases (EC 2.4.-.-) > Transferring other glycosyl groups (EC 2.4.99.-)
Reaction catalysed:
- an alpha-Kdo-(2->6)-lipid IVA + CMP-3-deoxy-beta-D-manno-octulosonate = an alpha-Kdo-(2->4)-alpha-Kdo-(2->6)-lipid IVA + CMP + H(+)
Rhea reactions: alpha-Kdo-(2->6)-lipid IVA (E. coli) + CMP-3-deoxy-beta-D-manno-octulosonate = alpha-Kdo-(2->4)-alpha-Kdo-(2->6)-lipid IVA (E. coli) + CMP + H(+) (RHEA:28062); an alpha-Kdo-(2->6)-lipid IVA + CMP-3-deoxy-beta-D-manno-octulosonate = an alpha-Kdo-(2->4)-alpha-Kdo-(2->6)-lipid IVA + CMP + H(+) (RHEA:69392)
Comments:
- The enzyme from Escherichia coli is bifunctional and transfers two 3-deoxy-D-manno-oct-2-ulosonate residues to lipid IVA (cf. EC 2.4.99.12).
- The enzymes from Chlamydia transfer three or more 3-deoxy-D-manno-oct-2-ulosonate residues and generate genus-specific epitopes.
Pathways recorded on its proteins:
- Bacterial outer membrane biogenesis; LPS core biosynthesis (9)
- Glycolipid biosynthesis; KDO(2)-lipid A biosynthesis; KDO(2)-lipid A from CMP-3-deoxy-D-manno-octulosonate and lipid IV(A) (8)

Swiss-Prot proteins (10 in 10 organisms):
- Arabidopsis thaliana (Mouse-ear cress): KDTA (Q8VZA5)
- Chlamydia muridarum (strain MoPn / Nigg): waaA (Q9PKI5)
- Chlamydia pneumoniae (Chlamydophila pneumoniae): waaA (Q46222)
- Chlamydia trachomatis serovar A (strain ATCC VR-571B / DSM 19440 / HAR-13): waaA (Q3KMF4)
- Chlamydia trachomatis serovar D (strain ATCC VR-885 / DSM 19411 / UW-3/Cx): waaA (P0CE14)
- Chlamydia trachomatis serovar L2 (strain ATCC VR-902B / DSM 19102 / 434/Bu): waaA (B0B9V8)
- Chlamydophila psittaci (strain ATCC VR-125 / 6BC) (Chlamydia psittaci): waaA (F0T4D1)
- Escherichia coli (strain K12): waaA (P0AC75)
- Escherichia coli O157:H7: waaA (P0AC77)
- Escherichia coli O6:H1 (strain CFT073 / ATCC 700928 / UPEC): waaA (P0AC76)
